MNXR132164: reaction in the MetaNetX namespace

Reaction: all-trans-retinoate + Receptor = Receptor-ligand complex
Not balanced or not checked.
Compounds:
- all-trans-retinoate (MNXM1364381; chebi:35291), C20H27O2, charge -1, SMILES CC1=C(/C=C/C(C)=C/C=C/C(C)=C/C(=O)[O-])C(C)(C)CCC1
- Receptor (MNXM162865; sabiorkM:29034)
- Receptor-ligand complex (MNXM162321; sabiorkM:29033)

The same reaction in each source database:
- SABIO-RK 13599: Retinoate + Receptor = Receptor-ligand complex
